Glycan: (Gal)1 (GlcNAc)1 (Neu5Ac)1 (Asn)1
KEGG glycan G12246

[Properties]
Mass: 656.6 (Asn)
Composition: (Gal)1 (GlcNAc)1 (Neu5Ac)1 (Asn)1

[Cross-references]
CCSD
GlyTouCan: G73578JC
JCGGDB: JCGG-STR013995
